Pathway: AMP biosynthesis via salvage pathway
Organism: Brucella ovis (strain ATCC 25840 / 63/290 / NCTC 10512)

Class: Purine metabolism

Sub-pathway: AMP from ADP
Step 1 of 1: Adenylate kinase, gene adk (BOV_1175), UniProt A5VQY5, EC 2.7.4.3
  AMP + ATP = 2 ADP [RHEA:12973]
  Location: Cytoplasm
  Evidence for the pathway: by sequence model

Sub-pathway: AMP from adenine
Step 1 of 1: Adenine phosphoribosyltransferase, gene apt (BOV_1489), UniProt A5VRR9, EC 2.4.2.7
  AMP + diphosphate = 5-phospho-alpha-D-ribose 1-diphosphate + adenine [RHEA:16609]
  Location: Cytoplasm
  Evidence for the pathway: by sequence model
